Organism: Saccharomyces cerevisiae S288C
Source: Gene Ontology annotations (SGD)

Repressed targets (1):
- SMK1 (S000006258), mitogen-activated protein kinase SMK1: target of protein kinase inhibitor activity, direct assay, during or as part of meiotic cell cycle phase, PMID 32423992

Protein: ISC10
Regulator gene: S000000982, Isc10p
